ANKRD26 (ankyrin repeat domain 26)
Signalling relations curated in SPIKE. Organism: Homo sapiens.

- Upstream: ATM regulates (effect not stated) ANKRD26 by phosphorylation [Matsuoka 2007, PMID 17525332]